Relationship between epithelial-to-mesenchymal transition (EMT) and the Wnt pathway in glioblastoma-derived stem cells (GSCs)
The Role of Wnt Signal in Glioblastoma Development and Progression: A Possible New Pharmacological Target for the Therapy of This Tumor. Mariachiara Zuccarini, et al. Genes (Basel). 2018 Feb;9(2):105. PMC5852601, F1

Relationship between epithelial-to-mesenchymal transition (EMT) and the Wnt pathway in glioblastoma-derived stem cells (GSCs). As discussed in the text of the review, a possible relationship seems to exist between the EMT process, which favors the self-renewal, migration and resistance to therapy of cancer stem cells, including GSCs, and the Wnt signals, which, when deranged, as it occurs in GSCs, can activate/cooperate with EMT downstream factors (Snail, Twist, and Zeb1) creating a vicious cycle able to potentiate the activity of upstream factors. The explanation for the abbreviations used are the following: histone acetyltransferase CREB binding protein (CBP); WIF: Wnt inhibitory factor; SFRP: Secreted frizzled-related protein; DKK: Dickkopf; DVL: Dishevelled; GSK3β: Glycogen synthase kinase 3 β; CK: Casein kinase; APC: Adenomatous polyposis coli; TCF/LEF: T-cell factor/lymphoid enhancing factor; JNK: Jun N terminal kinase.

Automatic matches of the figure's words to Homo sapiens gene names (unchecked): WNT5A, FZD5, GSK3B, APC, ZEB1, LRP6, LRP5, ROR1, CAT
Automatic matches of the figure's words to Mus musculus gene names (unchecked): Wnt5a, Fzd5, Gsk3b, Apc, Zeb1, Lrp6, Lrp5, Ror1, Cat
